Major pathways involved in muscle loss in cancer cachexia
ER Stress and Unfolded Protein Response in Cancer Cachexia. Anirban Roy, et al. Cancers (Basel). 2019 Dec;11(12):1929. PMC6966641, F1

Major pathways involved in muscle loss in cancer cachexia. The ubiquitin-proteasome system and autophagy are the major modes of proteolysis in cancer cachexia. Native proteins destined to non-lysosomal degradation are polyubiquitylated by E3 ubiquitin ligases like MuRF1, MAFbx, and MUSA before being fragmented into smaller peptides by the 26S proteasome. Autophagy removes defunct organelles and protein aggregates by assembling them into phagophores followed by autophagosome formation. Autolysosomes are then formed by fusion of autophagosomes with lysosomes, which degrade the engulfed components. Growth stimulating ligand binds to receptor tyrosine kinases to phosphorylate and activate Akt, which consequently triggers mammalian target of rapamycin (mTOR) pathway to increase rate of protein synthesis and decrease protein degradation. SMAD2 and the energy sensor kinase AMPK can also regulate cellular protein level by inhibiting Akt and mTOR, respectively. Phosphorylated Akt also prevent the nuclear localization of FOXO proteins by phosphorylating them, however, in cachexia, pAkt is inhibited resulting in mTOR pathway suppression and nuclear translocation of FOXO proteins. FOXO proteins in nucleus trigger transcription of genes encoding proteins for autophagy mechanism and atrogenes like MAFbx, MuRF1, and MUSA. Transcription of these genes are also promoted by NF-κB and p38 MAPK activated by pro-inflammatory cytokines, Toll-like receptor/MyD88, Activin/Activin receptor axis.

Text mining of the figure suggests these Homo sapiens genes: MTOR, SMAD2, MYD88
Text mining of the figure suggests these Mus musculus genes: Mtor, Smad2, Myd88
